Regulon: GlcC regulon
Organism: Mesorhizobium sp. BNC1
Source: RegPrecise 3
Regulator type: Transcription factor
Regulation mode: activator (repressor)
Size: 9 genes in 3 operons
Method: comparative genomics reconstruction; positions are relative to the first gene's start codon
Biological process: Glycolate utilization
Effector: Glycolate
Regulator family: GntR/Others
Regulator locus tag: Meso_0366
Regulog: GlcC - Rhizobiales

Regulated operons:
- glcC-ykgE-ykgF-ykgG. Site: CATTGGACAAATAAGTTGACCAGTT at -58 (score 4.1). Genes: glcC (Meso_0366): Glycolate utilization operon transcriptional activator; ykgE (Meso_0367): L-lactate dehydrogenase, Fe-S oxidoreductase subunit YkgE; ykgF (Meso_0368): L-lactate dehydrogenase, Iron-sulfur cluster-binding subunit YkgF; ykgG (Meso_0369): L-lactate dehydrogenase, hypothetical protein subunit YkgG.
- glcD-glcE-NGR_c03940-glcF. Site: AACTGGTAAATAGATTAGACCAGTG at -36 (score 4.7). Genes: glcD (Meso_0364): Glycolate dehydrogenase (EC 1.1.99.14), subunit GlcD; glcE (Meso_0363): Glycolate dehydrogenase (EC 1.1.99.14), FAD-binding subunit GlcE; NGR_c03940 (Meso_0362): hypothetical protein; glcF (Meso_0361): Glycolate dehydrogenase (EC 1.1.99.14), iron-sulfur subunit GlcF.
- mlr6914. Site: AACTGGTCAACTTATTTGTCCAATG at -119 (score 4.2). Genes: mlr6914 (Meso_0365): uncharacterized conserved membrane protein.
